# References for The Parasitophorous Vacuole Membrane Protein (Pfs16) Family (TC 9.B.451)

Niu, G., Y. Cui, X. Wang, Y. Keleta, and J. Li. (2021). Studies of the Parasite-Midgut Interaction Reveal Proteins Important for Malaria Transmission to Mosquitoes. Front Cell Infect Microbiol 11: 654216.
Ramelow, J., Y. Keleta, G. Niu, X. Wang, and J. Li. (2023). Plasmodium parasitophorous vacuole membrane protein Pfs16 promotes malaria transmission by silencing mosquito immunity. J. Biol. Chem. 104824. [Epub: Ahead of Print]